MIBiG BGC0003202: farnesyl pyrophosphate, (-)-drimenol

Organism: Flavivirga eckloniae (NCBI taxon 1803846)
Biosynthetic class: terpene, Sesquiterpene (precursor FPP; synthases or cyclases FeDMS)
Locus: CP025791, positions 5311431-5315641. Evidence linking the locus to the compound: In vitro expression [doi:10.1021/acssynbio.7b00249]; Heterologous expression [doi:10.1021/acschembio.2c00163]; Enzymatic assays [doi:10.1021/acschembio.2c00163]
Annotation: completeness unknown, quality questionable.

Compounds
- farnesyl pyrophosphate: C15H28O7P2, 382.3300 Da; SMILES CC(=CCC/C(=C/CC/C(=C/COP(=O)(O)OP(=O)(O)O)/C)/C)C; structure evidence: Mass spectrometry [doi:10.1101/2025.09.20.677545]; database ids pubchem:445713
- (-)-drimenol: C15H26O, 222.3700 Da; SMILES CC1=CC[C@@H]2[C@@]([C@H]1CO)(CCCC2(C)C)C; structure evidence: Mass spectrometry [doi:10.1101/2025.09.20.677545]; database ids pubchem:3080551

Annotated genes
- FeFPPS (AUP81235.1): Geranyl transferase
- FeDMS (AUP81236.1): Drimenol synthase
- FeABM (AUP81238.1): Antibiotic biosynthesis monooxygenase
- FeAraC (AUP81237.1): AraC family transcriptional regulator

References: doi:10.1021/acssynbio.7b00249, doi:10.1021/acschembio.2c00163, doi:10.1101/2025.09.20.677545